Relations of Homo sapiens DNAAF3 in Comparative Toxicogenomics Database, through Pathway Commons
Gene-to-gene relations here were derived automatically, often by joining two papers through a shared chemical. They need not mean that one gene acts on the other.

DNAAF3 has its expression controlled by NOG [PMID 27188386].
DNAAF3 is affected by Copper [PMID 20971185]; Resveratrol [PMID 23557933]; S-(1,2-dichlorovinyl)-L-cysteine [PMID 35811015]; acrylamide [PMID 32763439]; aldehyde [PMID 25014914]; amiodarone [PMID 19774075]; butanal [PMID 26079696]; cisplatin [PMID 27392435]; dorsomorphin [PMID 27188386]; doxorubicin [PMID 29803840]; ethanol [PMID 31059573]; paracetamol [PMID 29067470, 33387578]; pentanal [PMID 26079696]; phenylmercury acetate [PMID 26272509, 27188386]; propanal [PMID 26079696]; rotenone [PMID 32178731]; sunitinib [PMID 31533062]; temozolomide [PMID 31758290]; trichostatin A [PMID 28542535]; triclosan [PMID 30510588]; urethane [PMID 28818685]; valproic acid [PMID 23179753, 25979313, 29154799].